A KEGG ortholog group

Reactions catalysed
L-Glutamate 5-semialdehyde + Orthophosphate + NADP+ <=> L-Glutamyl 5-phosphate + NADPH + H+ (R03313)

Pathways
Arginine and proline metabolism (map00330)
Carbapenem biosynthesis (map00332)
Metabolic pathways (map01100)
Biosynthesis of secondary metabolites (map01110)
Biosynthesis of amino acids (map01230)

Modules
Proline biosynthesis, glutamate => proline (M00015)

Functional classification
Enzymes > 1. Oxidoreductases > 1.2  Acting on the aldehyde or oxo group of donors > 1.2.1  With NAD+ or NADP+ as acceptor > 1.2.1.41  this ortholog

This ortholog is glutamate-5-semialdehyde dehydrogenase.
KEGG ortholog K00147
Symbol: proA
EC: 1.2.1.41

Genes in model organisms
Saccharomyces cerevisiae (budding yeast): PRO2
Escherichia coli K-12 MG1655: proA
Bacillus subtilis subsp. subtilis 168: proA
Schizosaccharomyces pombe (fission yeast): pro1
Mycobacterium tuberculosis H37Rv: proA
Pseudomonas aeruginosa PAO1: proA
Synechocystis sp. PCC 6803: proA

Cross-references
COG: COG0014
GO: 0004350

References
Hayzer DJ and Leisinger T. Proline biosynthesis in Escherichia coli. Purification and characterisation of glutamate-semialdehyde dehydrogenase. Eur J Biochem 121:561-5 (1982) PMID:7035170
